Congenital Bile Acid Synthesis Defect Type II
Source: PathBank, through Pathway Commons. Organism: Homo sapiens.
The pairs below are inferred automatically from reactions and complexes. Any citations are for those, not for the pair itself.

Binary relations derived from the pathway's reactions:
- ACOX2 catalyses a step that precedes the step catalysed by HSD17B4 [PMID 8387517, 8902629, 8943006, 9089413, 9271077, 10709654 and 3 more].
- AKR1C4 catalyses a step that precedes the step catalysed by CYP27A1.
- AKR1D1 catalyses a step that precedes the step catalysed by AKR1C4 [PMID 7508385, 11158055, 12543708, 12604236, 18624455]; CYP8B1.
- BAAT catalyses a step that precedes the step catalysed by SLC27A5 [PMID 2037576, 8034703, 9153233, 10092594, 10479480, 10578051 and 18 more].
- CYP27A1 catalyses a step that precedes the step catalysed by CYP7B1 [PMID 8443234, 8496670, 9215552, 9660774, 10588945, 11408283 and 8 more]; SLC27A5.
- CYP46A1 catalyses a step that precedes the step catalysed by CYP39A1 [PMID 10377398, 10748047, 11969205, 14640697].
- CYP7A1 catalyses a step that precedes the step catalysed by HSD3B7 [PMID 2384150, 9802883, 10588945, 11067870, 12093894, 12543708 and 2 more].
- CYP7B1 catalyses a step that precedes the step catalysed by CYP27A1, CYP7A1; HSD3B7 [PMID 2384150, 9802883, 10588945, 11067870, 12093894, 12543708 and 1 more].
- CYP8B1 catalyses a step that precedes the step catalysed by AKR1D1 [PMID 1400444, 7508385, 10051404, 12543708].
- HSD17B4 catalyses a step that precedes the step catalysed by ACOX2 [PMID 7775433, 10407780, 11181649]; SCP2 [PMID 1679347, 1703300, 7487879, 8188243, 8656081, 8902629 and 12 more].
- HSD3B7 catalyses a step that precedes the step catalysed by CYP8B1 [PMID 1400444, 10051404, 11067870, 12679481].
- LIPA catalyses a step that precedes the step catalysed by CYP46A1, CYP7A1, CYP7B1.
- CE(22:2(13Z,16Z)) is consumed under control of LIPA.
- Coenzyme A is consumed under control of SCP2, SLC27A5.
- acceptor is consumed under control of ACOX2 [PMID 8387517].
- glycine is consumed under control of BAAT [PMID 11980911].
- 3alpha,7alpha-dihydroxy-5beta-cholestan-26-oyl-CoA is consumed under control of ACOX2 [PMID 8387517, 8943006].
- choloyl-CoA is consumed under control of BAAT, SLC27A5.
- taurine is consumed under control of BAAT [PMID 10884298, 11980911].
- cholesterol is consumed under control of CH25H [PMID 9852097]; CYP46A1 [PMID 10377398, 11969205, 14640697, 19286353]; CYP7A1 [PMID 1175606, 2384150, 7925343, 11013305, 12093894, 12543708 and 3 more]; CYP7B1 [PMID 2384150, 12093894, 12543708].
- Each of cholic acid, diphosphate(4-) is consumed under control of SLC27A5.
- Each of 3alpha,7alpha,12alpha-trihydroxy-5beta-cholestan-26-al, 3alpha,7alpha-dihydroxy-5beta-cholestan-26-al, 5beta-cholestane-3alpha,7alpha,26-triol is consumed under control of CYP27A1 [PMID 1708392, 9660774].
- 5beta-cholestane-3alpha,7alpha,12alpha-triol is consumed under control of CYP27A1 [PMID 1708392, 2019602, 7915755, 8827518, 9660774, 16278884].
- Each of 3alpha,7alpha-dihydroxy-5beta-cholestan-26-oic acid, 3alpha,7alpha,12alpha-trihydroxy-5beta-cholestan-26-oic acid is consumed under control of SLC27A5 [PMID 10479480, 10749848, 11980911].
- 5beta-cholestane-3alpha,7alpha,12alpha,26-tetrol is consumed under control of CYP27A1 [PMID 1708392, 9210654, 9660774].
- hydrogen donor is consumed under control of CH25H [PMID 9852097].
- Each of 7alpha-hydroxycholesterol, 7alpha,26-dihydroxycholesterol is consumed under control of HSD3B7 [PMID 11067870, 12679481].
- 7alpha-hydroxycholest-4-en-3-one is consumed under control of CYP8B1 [PMID 1400444, 10051404].
- 7alpha,12alpha-dihydroxy-5beta-cholestan-3-one is consumed under control of AKR1C4 [PMID 11158055, 12543708].
- 7alpha-hydroxy-5beta-cholestan-3-one is consumed under control of AKR1C4 [PMID 11158055, 12543708]; AKR1D1.
- 3alpha,7alpha,12alpha-trihydroxy-24-oxo-5beta-cholestan-26-oyl-CoA is consumed under control of ACOX2; SCP2 [PMID 1703300, 10706581, 12543708].
- Each of 3alpha,7alpha-dihydroxy-5beta-cholest-24-enoyl-CoA, 3alpha,7alpha,24-trihydroxy-5beta-cholestan-26-oyl-CoA, 3alpha,7alpha,12alpha-trihydroxy-5beta-cholest-24-en-26-oyl-CoA is consumed under control of HSD17B4 [PMID 8902629, 16766224].
- 3alpha,7alpha,12alpha,24-tetrahydroxy-5beta-cholestan-26-oyl-CoA is consumed under control of HSD17B4.
- 5beta-cholestane-3alpha,7alpha-diol is consumed under control of CYP27A1 [PMID 1708392, 2019602, 9660774, 11454857].
- 7alpha,12alpha-dihydroxycholest-4-en-3-one is consumed under control of AKR1D1 [PMID 7508385, 12543708].
- chenodeoxycholoyl-CoA is consumed under control of BAAT [PMID 10817395, 10944470, 11454857, 11673457, 11980911]; SLC27A5.
- (24S)-24-hydroxycholesterol is consumed under control of CYP39A1 [PMID 10748047].
- 25-hydroxycholesterol is consumed under control of CYP7B1 [PMID 9802883, 10588945, 18252231, 18855023, 19439420, 21214876].
- (25R)-cholest-5-ene-3beta,26-diol is consumed under control of CYP27A1, CYP7A1, CYP7B1.
- 3beta-hydroxycholest-5-en-26-oic acid is consumed under control of CYP7B1.
- 3beta,7alpha-Dihydroxy-5-cholestenoate is consumed under control of HSD3B7.
- CE(22:2(13Z,16Z)) is used to produce cholesterol, hexadecanoic acid.
- Coenzyme A is used to produce 3alpha,7alpha,12alpha-trihydroxy-24-oxo-5beta-cholestan-26-oyl-CoA, 3alpha,7alpha-dihydroxy-5beta-cholestan-26-oyl-CoA, choloyl-CoA, propionyl-CoA.
- acceptor is used to produce 3alpha,7alpha,12alpha-trihydroxy-5beta-cholest-24-en-26-oyl-CoA, electron donor.
- glycine is used to produce Coenzyme A, glycochenodeoxycholic acid; glycocholate [PMID 3741411, 6884990, 10884298, 12239217, 12543708, 15026425].
- 3alpha,7alpha-dihydroxy-5beta-cholestan-26-oyl-CoA is used to produce 3alpha,7alpha-dihydroxy-5beta-cholest-24-enoyl-CoA [PMID 8387517, 8943006].
- choloyl-CoA is used to produce ATP, Coenzyme A, cholic acid, glycocholate, taurocholic acid.
- taurine is used to produce Coenzyme A, taurochenodeoxycholic acid, taurocholic acid.
- cholesterol is used to produce (25R)-cholest-5-ene-3beta,26-diol, hydrogen acceptor; 7alpha-hydroxycholesterol [PMID 2384150, 12093894, 12543708]; (24S)-24-hydroxycholesterol [PMID 10377398, 11969205, 14640697]; 25-hydroxycholesterol [PMID 9852097].
- cholic acid is used to produce chenodeoxycholic acid.
- 3alpha,7alpha,12alpha-trihydroxy-5beta-cholestan-26-al is used to produce 3alpha,7alpha,12alpha-trihydroxy-5beta-cholestan-26-oic acid [PMID 1591235, 1708392, 5723340, 5914340, 9660774].
- 5beta-cholestane-3alpha,7alpha,12alpha-triol is used to produce 5beta-cholestane-3alpha,7alpha,12alpha,26-tetrol [PMID 271969, 1591235, 1708392, 2019602, 4026854, 7077149 and 1 more].
- 3alpha,7alpha-dihydroxy-5beta-cholestan-26-oic acid is used to produce 3alpha,7alpha-dihydroxy-5beta-cholestan-26-oyl-CoA [PMID 10479480, 10749848, 11980911].
- 5beta-cholestane-3alpha,7alpha,12alpha,26-tetrol is used to produce 3alpha,7alpha,12alpha-trihydroxy-5beta-cholestan-26-al [PMID 1708392, 9660774]; 5beta-cyprinol sulfate.
- hydrogen donor is used to produce 25-hydroxycholesterol, hydrogen acceptor.
- 7alpha-hydroxycholesterol is used to produce 7alpha-hydroxycholest-4-en-3-one [PMID 11067870, 12679481].
- 7alpha-hydroxycholest-4-en-3-one is used to produce 7alpha,12alpha-dihydroxycholest-4-en-3-one [PMID 1400444, 10051404].
- diphosphate(4-) is used to produce ATP, Coenzyme A, cholic acid.
- Each of 3alpha,7alpha,12alpha-trihydroxy-5beta-cholestan-26-oic acid, 3alpha,7alpha,12alpha,24-tetrahydroxy-5beta-cholestan-26-oyl-CoA is used to produce 3alpha,7alpha,12alpha-trihydroxy-24-oxo-5beta-cholestan-26-oyl-CoA.
- 7alpha,26-dihydroxycholesterol is used to produce 7 α,26-Dihydroxy-4-cholesten-3-one.
- 7alpha,12alpha-dihydroxy-5beta-cholestan-3-one is used to produce 5beta-cholestane-3alpha,7alpha,12alpha-triol [PMID 1591235, 3459552, 11158055, 12543708].
- 7alpha-hydroxy-5beta-cholestan-3-one is used to produce 7alpha-hydroxycholest-4-en-3-one; 5beta-cholestane-3alpha,7alpha-diol [PMID 1554355, 1591235, 3459552, 11158055, 12543708].
- 3alpha,7alpha,12alpha-trihydroxy-24-oxo-5beta-cholestan-26-oyl-CoA is used to produce 3alpha,7alpha,12alpha-trihydroxy-5beta-cholest-24-en-26-oyl-CoA, choloyl-CoA, electron donor; propionyl-CoA [PMID 1703300, 10706581, 12543708].
- 3alpha,7alpha-dihydroxy-5beta-cholest-24-enoyl-CoA is used to produce 3alpha,7alpha,24-trihydroxy-5beta-cholestan-26-oyl-CoA [PMID 8902629, 11181649, 16766224].
- 3alpha,7alpha,24-trihydroxy-5beta-cholestan-26-oyl-CoA is used to produce chenodeoxycholoyl-CoA.
- 3alpha,7alpha-dihydroxy-5beta-cholestan-26-al is used to produce 3alpha,7alpha-dihydroxy-5beta-cholestan-26-oic acid [PMID 1708392, 8155713, 9538213, 9660774, 11182138].
- 3alpha,7alpha,12alpha-trihydroxy-5beta-cholest-24-en-26-oyl-CoA is used to produce 3alpha,7alpha,12alpha,24-tetrahydroxy-5beta-cholestan-26-oyl-CoA [PMID 11330072].
- 5beta-cholestane-3alpha,7alpha-diol is used to produce 5beta-cholestane-3alpha,7alpha,26-triol [PMID 1708392, 2019602, 9660774].
- 7alpha,12alpha-dihydroxycholest-4-en-3-one is used to produce 7alpha,12alpha-dihydroxy-5beta-cholestan-3-one [PMID 7508385, 12543708].
- 5beta-cholestane-3alpha,7alpha,26-triol is used to produce 3alpha,7alpha-dihydroxy-5beta-cholestan-26-al [PMID 1708392, 5487878, 6338006, 6379302, 9660774].
- chenodeoxycholoyl-CoA is used to produce chenodeoxycholic acid, glycochenodeoxycholic acid, glycocholate, taurochenodeoxycholic acid.
- (24S)-24-hydroxycholesterol is used to produce 24R-cholest-5-en-3beta,7-alpha,24-triol.
- 25-hydroxycholesterol is used to produce 7alpha,25-dihydroxycholesterol [PMID 10588945].
- (25R)-cholest-5-ene-3beta,26-diol is used to produce 3beta-hydroxycholest-5-en-26-oic acid, 7alpha,26-dihydroxycholesterol.
- 3beta-hydroxycholest-5-en-26-oic acid is used to produce 3beta,7alpha-Dihydroxy-5-cholestenoate.
- 3beta,7alpha-Dihydroxy-5-cholestenoate is used to produce 7alpha-hydroxy-3-oxo-4-cholestenoic acid.
- ACOX2 controls production of electron donor; 3alpha,7alpha-dihydroxy-5beta-cholest-24-enoyl-CoA [PMID 8387517, 8943006]; 3alpha,7alpha,12alpha-trihydroxy-5beta-cholest-24-en-26-oyl-CoA [PMID 8387517, 8943006, 10709654].
- AKR1C4 controls production of 5beta-cholestane-3alpha,7alpha,12alpha-triol, 5beta-cholestane-3alpha,7alpha-diol [PMID 11158055, 12543708].
- AKR1D1 controls production of 7alpha-hydroxycholest-4-en-3-one; 7alpha,12alpha-dihydroxy-5beta-cholestan-3-one [PMID 7508385, 12543708].
- BAAT controls production of Coenzyme A, glycochenodeoxycholic acid, taurocholic acid; glycocholate, taurochenodeoxycholic acid [PMID 2037576, 8034703, 10884298, 11980911, 12543708, 12663868 and 1 more].
- CH25H controls production of hydrogen acceptor; 25-hydroxycholesterol [PMID 9852097].
- CYP27A1 controls production of 3alpha,7alpha,12alpha-trihydroxy-5beta-cholestan-26-al, 3alpha,7alpha-dihydroxy-5beta-cholestan-26-al, 3alpha,7alpha-dihydroxy-5beta-cholestan-26-oic acid [PMID 1708392, 9660774]; 5beta-cholestane-3alpha,7alpha,12alpha,26-tetrol, 5beta-cholestane-3alpha,7alpha,26-triol [PMID 1708392, 2019602, 9660774]; 3alpha,7alpha,12alpha-trihydroxy-5beta-cholestan-26-oic acid [PMID 1708392, 9210654, 9660774]; 3beta-hydroxycholest-5-en-26-oic acid [PMID 8078928, 9215552, 9660774, 14622972].
- CYP39A1 controls production of 24R-cholest-5-en-3beta,7-alpha,24-triol.
- CYP46A1 controls production of (24S)-24-hydroxycholesterol [PMID 10377398, 11969205, 14640697, 19286353].
- CYP7A1 controls production of 7alpha-hydroxycholesterol [PMID 2384150, 12093894, 12543708, 21147774]; 7alpha,26-dihydroxycholesterol [PMID 9802883, 10588945].
- CYP7B1 controls production of 7alpha,26-dihydroxycholesterol [PMID 9802883, 10588945]; 7alpha,25-dihydroxycholesterol [PMID 10588945]; (25R)-cholest-5-ene-3beta,26-diol, 3beta,7alpha-Dihydroxy-5-cholestenoate.
- CYP8B1 controls production of 7alpha,12alpha-dihydroxycholest-4-en-3-one [PMID 1400444, 10051404].
- HSD17B4 controls production of 3alpha,7alpha,12alpha-trihydroxy-24-oxo-5beta-cholestan-26-oyl-CoA, 3alpha,7alpha,24-trihydroxy-5beta-cholestan-26-oyl-CoA [PMID 8902629, 16766224]; 3alpha,7alpha,12alpha,24-tetrahydroxy-5beta-cholestan-26-oyl-CoA, chenodeoxycholoyl-CoA.
- HSD3B7 controls production of 7 α,26-Dihydroxy-4-cholesten-3-one, 7alpha-hydroxy-3-oxo-4-cholestenoic acid; 7alpha-hydroxycholest-4-en-3-one [PMID 11067870, 12679481].
- LIPA controls production of cholesterol, hexadecanoic acid.
- SCP2 controls production of choloyl-CoA; propionyl-CoA [PMID 1703300, 8656081, 9245689, 10706581, 11734571, 12543708 and 1 more].
- SLC27A5 controls production of 3alpha,7alpha,12alpha-trihydroxy-24-oxo-5beta-cholestan-26-oyl-CoA, ATP, Coenzyme A, chenodeoxycholic acid, cholic acid; 3alpha,7alpha-dihydroxy-5beta-cholestan-26-oyl-CoA [PMID 10479480, 10749848, 11980911].
- Coenzyme A reacts with 3alpha,7alpha,12alpha-trihydroxy-24-oxo-5beta-cholestan-26-oyl-CoA, 3alpha,7alpha,12alpha-trihydroxy-5beta-cholestan-26-oic acid, 3alpha,7alpha-dihydroxy-5beta-cholestan-26-oic acid.
- acceptor reacts with 3alpha,7alpha,12alpha-trihydroxy-24-oxo-5beta-cholestan-26-oyl-CoA.
- glycine reacts with choloyl-CoA; chenodeoxycholoyl-CoA [PMID 6884990, 12810727].
- choloyl-CoA reacts with diphosphate(4-), taurine.
- taurine reacts with chenodeoxycholoyl-CoA [PMID 11980911].
- cholesterol reacts with hydrogen donor.
- cholic acid reacts with chenodeoxycholoyl-CoA.

Genes (16): ACOX2, AKR1C4, AKR1D1, BAAT, CH25H, CYP27A1, CYP39A1, CYP46A1, CYP7A1, CYP7B1, CYP8B1, HSD17B4, HSD3B7, LIPA, SCP2, SLC27A5
Small molecules (51): (24S)-24-hydroxycholesterol; (25R)-cholest-5-ene-3beta,26-diol; 24R-cholest-5-en-3beta,7-alpha,24-triol; 25-hydroxycholesterol; 3alpha,7alpha,12alpha,24-tetrahydroxy-5beta-cholestan-26-oyl-CoA; 3alpha,7alpha,12alpha-trihydroxy-24-oxo-5beta-cholestan-26-oyl-CoA; 3alpha,7alpha,12alpha-trihydroxy-5beta-cholest-24-en-26-oyl-CoA; 3alpha,7alpha,12alpha-trihydroxy-5beta-cholestan-26-al; 3alpha,7alpha,12alpha-trihydroxy-5beta-cholestan-26-oic acid; 3alpha,7alpha,24-trihydroxy-5beta-cholestan-26-oyl-CoA; 3alpha,7alpha-dihydroxy-5beta-cholest-24-enoyl-CoA; 3alpha,7alpha-dihydroxy-5beta-cholestan-26-al; 3alpha,7alpha-dihydroxy-5beta-cholestan-26-oic acid; 3alpha,7alpha-dihydroxy-5beta-cholestan-26-oyl-CoA; 3beta,7alpha-Dihydroxy-5-cholestenoate; 3beta-hydroxycholest-5-en-26-oic acid; 5beta-cholestane-3alpha,7alpha,12alpha,26-tetrol; 5beta-cholestane-3alpha,7alpha,12alpha-triol; 5beta-cholestane-3alpha,7alpha,26-triol; 5beta-cholestane-3alpha,7alpha-diol; 5beta-cyprinol sulfate; 7 α,26-Dihydroxy-4-cholesten-3-one; 7alpha,12alpha-dihydroxy-5beta-cholestan-3-one; 7alpha,12alpha-dihydroxycholest-4-en-3-one; 7alpha,25-dihydroxycholesterol; 7alpha,26-dihydroxycholesterol; 7alpha-hydroxy-3-oxo-4-cholestenoic acid; 7alpha-hydroxy-5beta-cholestan-3-one; 7alpha-hydroxycholest-4-en-3-one; 7alpha-hydroxycholesterol; ATP; CE(22:2(13Z,16Z)); Coenzyme A; acceptor; chenodeoxycholic acid; chenodeoxycholoyl-CoA; cholesterol; cholic acid; choloyl-CoA; diphosphate(4-); electron donor; glycine; glycochenodeoxycholic acid; glycocholate; hexadecanoic acid; hydrogen acceptor; hydrogen donor; propionyl-CoA; taurine; taurochenodeoxycholic acid; taurocholic acid